Celecoxib
Mus musculus, Comparative Toxicogenomics Database, MeSH D000068579

Celecoxib affects the expression of mRNA:
- Abcf1, Abcf2, Akap1, Aldoc, Atp6ap2, Atp9a, Dap3, Dhcr24, Emc3, Gorasp2, Gss, Mrps26, Mtus1, Oxa1l, Poglut2, Pxk, Saraf, Sec23a, Slc31a1, Tm9sf4, Tmem131, Tmx2, Vapb (PMID 20562220)

Celecoxib results in decreased expression of mRNA:
- Ccl2, Ccl5, Ccr2, Ccr5, Cxcr1, Cxcr2 (PMID 12902868)
- Ptgs2, Vegfa (PMID 17201140)

Celecoxib results in decreased expression of protein:
- Akt1, Ar, Pcna, Rela (PMID 15570007)
- Ptgs2, Vegfa (PMID 15126378)

Celecoxib results in decreased activity of protein:
- Abcb1a (PMID 15458769)
- Fasn (PMID 19159447)
- Ptgs2 (PMID 21268125)

Celecoxib results in increased activity of protein:
- Casp3, Casp9 (PMID 17201140)
- Ache (PMID 18208924)

Celecoxib results in increased expression of protein:
- Gpx1 (PMID 20883674)
- Hmox1 (PMID 23942037)

Celecoxib affects the phosphorylation of protein:
- Akt1 (PMID 15570007)

Celecoxib affects the cleavage of protein:
- App (PMID 14690522)

Celecoxib binds to protein:
- Ptgs2 (PMID 19995983)

Celecoxib results in decreased activity of protein alternative form:
- Ptgs2 (PMID 11743745)

Interactions in context:
- Donepezil inhibits the reaction [Celecoxib results in increased activity of ACHE protein] (PMID 18208924, 18343489)
- Indinavir inhibits the reaction [Celecoxib results in increased activity of ACHE protein] (PMID 18343489)
- Celecoxib inhibits the reaction [Butylated Hydroxytoluene affects the localization of ALOX5 protein] (PMID 12376474)
- Celecoxib promotes the reaction [Dihematoporphyrin Ether results in increased cleavage of BCL2 protein] (PMID 16230411)
- [Celecoxib results in decreased activity of PTGS2 protein] which results in decreased expression of BIRC5 protein (PMID 21268125)
- Celecoxib inhibits the reaction [Smoke results in increased activity of CAT protein] (PMID 21280565)
- Celecoxib inhibits the reaction [lead acetate results in increased secretion of CCL2 protein] (PMID 24530660)
- Celecoxib inhibits the reaction [deoxynivalenol results in increased expression of CCND1 protein] (PMID 32416088)
- [Celecoxib results in decreased activity of PTGS2 protein] which results in decreased expression of COL10A1 mRNA (PMID 27050768)
- [Celecoxib results in decreased activity of PTGS2 protein] which results in decreased expression of COL10A1 protein (PMID 27050768)
- Celecoxib inhibits the reaction [deoxynivalenol results in increased phosphorylation of CREB1 protein] (PMID 32416088)
- Dinoprostone promotes the reaction [Celecoxib results in decreased activity of FASN protein] (PMID 19159447)
- Celecoxib inhibits the reaction [deoxynivalenol results in increased expression of FOS protein] (PMID 32416088)
- Celecoxib promotes the reaction [Acetaminophen results in increased expression of GPT protein] (PMID 31444509)
- PTGES2 protein affects the reaction [Celecoxib promotes the reaction [Acetaminophen results in increased expression of GPT protein]] (PMID 31444509)
- Celecoxib promotes the reaction [Kainic Acid results in decreased expression of GRIA1 mRNA] (PMID 21589914)
- Celecoxib promotes the reaction [Kainic Acid results in decreased expression of GRIA2 mRNA] (PMID 21589914)
- Celecoxib promotes the reaction [Kainic Acid results in decreased expression of GRIA3 mRNA] (PMID 21589914)
- Celecoxib promotes the reaction [Kainic Acid results in decreased expression of GRIA4 mRNA] (PMID 21589914)
- Celecoxib promotes the reaction [Kainic Acid results in decreased expression of GRIK1 mRNA] (PMID 21589914)
- [Celecoxib co-treated with Kainic Acid] results in decreased expression of GRIK2 mRNA (PMID 21589914)
- [Celecoxib co-treated with Kainic Acid] results in decreased expression of GRIK3 mRNA (PMID 21589914)
- [Celecoxib co-treated with Kainic Acid] results in decreased expression of GRIK4 mRNA (PMID 21589914)
- Celecoxib promotes the reaction [Kainic Acid results in decreased expression of GRIK5 mRNA] (PMID 21589914)
- Celecoxib promotes the reaction [Kainic Acid results in decreased expression of GRIN1 mRNA] (PMID 21589914)
- Celecoxib promotes the reaction [Kainic Acid results in decreased expression of GRIN2A mRNA] (PMID 21589914)
- Celecoxib promotes the reaction [Kainic Acid results in decreased expression of GRIN2B mRNA] (PMID 21589914)
- Celecoxib promotes the reaction [Kainic Acid results in decreased expression of GRIN2C mRNA] (PMID 21589914)
- Celecoxib promotes the reaction [Kainic Acid results in decreased expression of GRIN2D mRNA] (PMID 21589914)
- Celecoxib promotes the reaction [Kainic Acid results in decreased expression of GRIN3A mRNA] (PMID 21589914)
- Celecoxib promotes the reaction [Kainic Acid results in decreased expression of GRIN3B mRNA] (PMID 21589914)
- Celecoxib inhibits the reaction [Nickel results in increased expression of HK2 mRNA] (PMID 27452194)
- Celecoxib inhibits the reaction [deoxynivalenol results in increased expression of IFNG protein] (PMID 32416088)
- Celecoxib inhibits the reaction [Dihematoporphyrin Ether results in decreased expression of IL10 protein] (PMID 16230411)
- Celecoxib inhibits the reaction [deoxynivalenol results in increased expression of IL17A protein] (PMID 32416088)
- Celecoxib inhibits the reaction [Cisplatin results in increased expression of IL1B protein] (PMID 20844471)
- Celecoxib inhibits the reaction [Dihematoporphyrin Ether results in increased expression of IL1B protein] (PMID 16230411)
- Celecoxib inhibits the reaction [deoxynivalenol results in increased expression of IL6 protein] (PMID 32416088)
- Celecoxib inhibits the reaction [IL6 protein results in increased secretion of and results in increased abundance of Dinoprostone] (PMID 24285838)
- Celecoxib inhibits the reaction [lead acetate results in increased secretion of IL6 protein] (PMID 24530660)
- Celecoxib inhibits the reaction [deoxynivalenol results in increased expression of JUN protein] (PMID 32416088)
- Celecoxib inhibits the reaction [Nickel results in increased expression of LDHA mRNA] (PMID 27452194)
- Celecoxib inhibits the reaction [deoxynivalenol results in increased phosphorylation of MAP2K4 protein] (PMID 32416088)
- Celecoxib inhibits the reaction [deoxynivalenol results in increased phosphorylation of MAPK1 protein] (PMID 32416088)
- Celecoxib inhibits the reaction [deoxynivalenol results in increased phosphorylation of MAPK3 protein] (PMID 32416088)
- Celecoxib inhibits the reaction [deoxynivalenol results in increased phosphorylation of MAPK8 protein] (PMID 32416088)
- Celecoxib inhibits the reaction [deoxynivalenol results in increased expression of MKI67 protein] (PMID 32416088)
- Celecoxib inhibits the reaction [Dihematoporphyrin Ether results in increased expression of MMP9 protein] (PMID 16230411)
- Celecoxib inhibits the reaction [deoxynivalenol results in increased expression of NOS2 protein] (PMID 32416088)
- Celecoxib promotes the reaction [Dihematoporphyrin Ether results in increased cleavage of PARP1 protein] (PMID 16230411)
- [Celecoxib co-treated with Docetaxel] results in decreased expression of PLA2G4A protein (PMID 16052515)
- Celecoxib inhibits the reaction [PLA2G4A gene mutant form results in decreased expression of SOD1 protein] (PMID 15816863)
- [Celecoxib co-treated with Docetaxel] results in increased expression of PPARG protein (PMID 16052515)
- Celecoxib inhibits the reaction [deoxynivalenol affects the localization of PRKCA protein] (PMID 32416088)
- Celecoxib inhibits the reaction [deoxynivalenol affects the localization of PRKCE protein] (PMID 32416088)
- Celecoxib inhibits the reaction [deoxynivalenol affects the localization of PRKCG protein] (PMID 32416088)
- Celecoxib inhibits the reaction [PTGER1 results in increased susceptibility to 9,10-Dimethyl-1,2-benzanthracene] (PMID 21739481)
- [Celecoxib co-treated with Docetaxel] results in decreased expression of PTGES protein (PMID 16052515)
- Celecoxib inhibits the reaction [deoxynivalenol results in increased expression of PTGS2 protein] (PMID 32416088)
- Celecoxib inhibits the reaction [lipopolysaccharide, Escherichia coli O111 B4 results in increased expression of PTGS2 mRNA] (PMID 21513785)
- Celecoxib inhibits the reaction [lipopolysaccharide, Escherichia coli O111 B4 results in increased expression of PTGS2 protein] (PMID 21513785)
- Celecoxib inhibits the reaction [potassium superoxide results in increased expression of PTGS2 mRNA] (PMID 25714890)
- [Celecoxib results in decreased activity of PTGS2 protein] which results in decreased abundance of Dinoprost (PMID 27050768)
- [Celecoxib results in decreased activity of PTGS2 protein] which results in decreased abundance of Dinoprostone (PMID 27050768)
- [Celecoxib results in decreased activity of PTGS2 protein] which results in decreased abundance of Thromboxane A2 (PMID 27050768)
- [Celecoxib results in decreased activity of PTGS2 protein] which results in decreased expression of RUNX2 mRNA (PMID 27050768)
- [Celecoxib results in decreased activity of PTGS2 protein] which results in decreased expression of RUNX2 protein (PMID 27050768)
- [Celecoxib results in decreased activity of PTGS2 protein] which results in decreased phosphorylation of STAT3 protein (PMID 21268125)
- [Celecoxib results in decreased activity of PTGS2 protein] which results in decreased susceptibility to Mustard Gas (PMID 15451306)
- [Celecoxib results in decreased activity of PTGS2 protein] which results in increased susceptibility to Acetaminophen (PMID 11743745)
- Celecoxib results in decreased susceptibility to [Lipopolysaccharides results in increased expression of PTGS2 protein] (PMID 20883674)
- Celecoxib inhibits the reaction [Nickel results in increased expression of SLC16A3 mRNA] (PMID 27452194)
- Celecoxib inhibits the reaction [Nickel results in increased expression of SLC2A1 mRNA] (PMID 27452194)
- Celecoxib inhibits the reaction [Cisplatin results in increased expression of TNF protein] (PMID 20844471)
- Celecoxib inhibits the reaction [deoxynivalenol results in increased expression of TNF protein] (PMID 32416088)
- Celecoxib inhibits the reaction [Dihematoporphyrin Ether results in increased expression of TNF protein] (PMID 16230411)
- Celecoxib inhibits the reaction [lead acetate results in increased secretion of TNF protein] (PMID 24530660)
- [Celecoxib co-treated with Docetaxel] results in increased expression of TRP53 protein (PMID 16052515)
- Celecoxib promotes the reaction [Doxorubicin results in increased expression of TRP53 protein] (PMID 15458769)
- [Celecoxib co-treated with Docetaxel] results in decreased expression of VEGFA protein (PMID 16052515)
- Celecoxib inhibits the reaction [Dihematoporphyrin Ether results in increased expression of VEGFA protein] (PMID 16230411)

Effects on cell and tissue processes:
- Celecoxib promotes the reaction [Dihematoporphyrin Ether results in increased apoptotic process], in Mammary Glands, Animal, Cell Line, Tumor (PMID 16230411)
- Celecoxib results in increased apoptotic process, in Prostate (PMID 15126378)
- Celecoxib results in increased apoptotic process, in T-Lymphocytes, Cells, Cultured (PMID 17761345)
- Celecoxib results in increased apoptotic process, in Breast, Cells (PMID 17201140)
- Celecoxib results in increased calcium-mediated signaling, in NIH 3T3 Cells (PMID 12076251)
- Celecoxib results in decreased cell cycle, in Breast, Cells (PMID 17201140)
- Celecoxib inhibits the reaction [deoxynivalenol results in increased cell population proliferation], in Skin (PMID 32416088)
- Celecoxib promotes the reaction [Dihematoporphyrin Ether results in decreased cell population proliferation], in Mammary Glands, Animal, Cell Line, Tumor (PMID 16230411)
- Celecoxib results in decreased cell population proliferation, in Prostate (PMID 15126378, 19038466)
- Celecoxib inhibits the reaction [Crotalid Venoms results in increased detection of mechanical stimulus involved in sensory perception of pain], in Foot (PMID 33259823)
- Celecoxib inhibits the reaction [deoxynivalenol results in increased DNA replication], in Skin (PMID 32416088)
- Celecoxib inhibits the reaction [deoxynivalenol results in increased inflammatory response], in Skin (PMID 32416088)
- Celecoxib inhibits the reaction [Lipopolysaccharides results in increased leukocyte chemotaxis], in Testis, Muscles (PMID 18823975)
- Celecoxib inhibits the reaction [Nickel results in increased leukocyte chemotaxis involved in inflammatory response], in Skin (PMID 27452194)
- Celecoxib results in decreased leukocyte tethering or rolling, in Testis, Muscles (PMID 18823975)
- Celecoxib inhibits the reaction [[lipopolysaccharide, Escherichia coli O111 B4 results in increased macrophage activation] which results in increased abundance of Nitrites], in Monocytes, Cell Line (PMID 27188793)
- Celecoxib inhibits the reaction [Smoke results in increased membrane lipid catabolic process], in Lung (PMID 21280565)
- Celecoxib inhibits the reaction [Smoke results in increased membrane lipid catabolic process], in Liver (PMID 21280565)
- Celecoxib inhibits the reaction [Nickel results in decreased nickel cation homeostasis], in Skin (PMID 27452194)
- Celecoxib inhibits the reaction [[Nickel results in decreased nickel cation homeostasis] which results in decreased abundance of Nickel], in Skin (PMID 27452194)
- Celecoxib results in decreased prostaglandin biosynthetic process, in Liver (PMID 31444509)
- [Celecoxib results in decreased prostaglandin biosynthetic process] which results in decreased abundance of Dinoprostone, in Liver (PMID 31444509)
- Celecoxib inhibits the reaction [[deoxynivalenol affects prostaglandin metabolic process] which results in increased abundance of Dinoprostone], in Skin (PMID 32416088)
- Celecoxib results in decreased regulation of mitochondrial membrane potential, in T-Lymphocytes, Cells, Cultured (PMID 17761345)
- Celecoxib results in decreased regulation of mitochondrial membrane potential, in Breast, Cells (PMID 17201140)
- Celecoxib inhibits the reaction [Smoke results in increased response to oxidative stress], in Liver (PMID 21280565)
- Celecoxib inhibits the reaction [Smoke results in increased response to oxidative stress], in Lung (PMID 21280565)
